Targeting DNA repair proteins for cancer treatment
Targeting DNA repair proteins for cancer treatment. Gianluca Tell, et al. Cell Mol Life Sci. ;67(21):3569-3572. PMC2956794, F1

Repairing toxic DNA lesions induced during most common cancer treatments relies on proper DNA-repair response, which has the ability to dictate the cellular outcome, e.g. cell death or cell survival.Triggering of a specific repair pathway (DR, BER, NER, MMR, HR and NHEJ pathways) depends on the nature of the DNA damage. The main components and the signaling pathways of each repair response is indicated. Yellow boxes highlight emerging anticancer targets which are discussed in this issue. The availability as anticancer targets of other components of these pathways requires further testing. Abbreviations: DR, Direct Reversal; BER, Base Excision Repair; NER, Nucleotide Excision Repair; GGR, Global Genome Repair; TCR, Transcription Coupled Repair; MMR, Mismatch Repair; HR, Homologous Recombination; MRN, Mre11–Rad50–Nbs1 complex; NHEJ, Non-Homologous End Joining; O6MeG, O6-methylguanine.

Candidate Homo sapiens genes, from OCR of the figure and alias matching: MGMT, AGT, XPC, ATM, XPA, RAD52, XRCC4, RAD51, PCNA, LIG4, BRCA2, BRCA1, XRCC1, LIG3, FEN1, LIG1
